# References for The Endoplasmic Reticulum-derived Vesicle Protein, Erv14 (Erv14) Family (TC 8.A.61)

Bökel, C., S. Dass, M. Wilsch-Bräuninger, and S. Roth. (2006). Drosophila Cornichon acts as cargo receptor for ER export of the TGFα-like growth factor Gurken. Development 133: 459-470.
Castro, C.P., D. Piscopo, T. Nakagawa, and R. Derynck. (2007). Cornichon regulates transport and secretion of TGFα-related proteins in metazoan cells. J Cell Sci 120: 2454-2466.
Certain, N., Q. Gan, J. Bennett, H. Hsieh, and L.P. Wollmuth. (2023). Differential regulation of α-amino-3-hydroxy-5-methyl-4-isoxazolepropionic Acid (AMPA) receptor tetramerization by auxiliary subunits. bioRxiv.
Gonzalez, C.U. and V. Jayaraman. (2024). Structural dynamics in α-amino-3-hydroxy-5-methyl-4-isoxazole propionic acid receptor gating. Curr. Opin. Struct. Biol. 87: 102833.
Hawken, N.M., E.I. Zaika, and T. Nakagawa. (2017). Engineering defined membrane-embedded elements of AMPA receptor induces opposing gating modulation by cornichon 3 and stargazin. J. Physiol. 595: 6517-6539.
Hoffman, J.L., S. Faccidomo, B.L. Saunders, S.M. Taylor, M. Kim, and C.W. Hodge. (2021). Inhibition of AMPA receptors (AMPARs) containing transmembrane AMPAR regulatory protein γ-8 with JNJ-55511118 shows preclinical efficacy in reducing chronic repetitive alcohol self-administration. Alcohol Clin Exp Res 45: 1424-1435.
Lagunas-Gomez, D., C. Yañez-Dominguez, G. Zavala-Padilla, C. Barlowe, and O. Pantoja. (2023). The C-terminus of the cargo receptor Erv14 affects COPII vesicle formation and cargo delivery. J Cell Sci 136:.
Nakagawa, T. (2019). Structures of the AMPA receptor in complex with its auxiliary subunit cornichon. Science 366: 1259-1263.
Powers, J. and C. Barlowe. (1998). Transport of axl2p depends on erv14p, an ER-vesicle protein related to the Drosophila cornichon gene product. J. Cell Biol. 142: 1209-1222.
Qian, B., X. Su, Z. Ye, X. Liu, M. Liu, H. Zhang, P. Wang, and Z. Zhang. (2023). MoErv14 mediates the intracellular transport of cell membrane receptors to govern the appressorial formation and pathogenicity of Magnaporthe oryzae. PLoS Pathog 19: e1011251.
Rosas-Santiago P., Zimmermannova O., Vera-Estrella R., Sychrova H. and Pantoja O. (2016). Erv14 cargo receptor participates in yeast salt tolerance via its interaction with the plasma-membrane Nha1 cation/proton antiporter. Biochim Biophys Acta. 1858(1):67-74.
Rosas-Santiago, P., D. Lagunas-Gomez, C. Yáñez-Domínguez, R. Vera-Estrella, O. Zimmermannová, H. Sychrová, and O. Pantoja. (2017). Plant and yeast cornichon possess a conserved acidic motif required for correct targeting of plasma membrane cargos. Biochim. Biophys. Acta. 1864: 1809-1818. [Epub: Ahead of Print]
Schwenk, J. and B. Fakler. (2019). Folding unpredicted. Science 366: 1194-1195.
Shi, Y., Y.H. Suh, A.D. Milstein, K. Isozaki, S.M. Schmid, K.W. Roche, and R.A. Nicoll. (2010). Functional comparison of the effects of TARPs and cornichons on AMPA receptor trafficking and gating. Proc. Natl. Acad. Sci. USA 107: 16315-16319.
Wudick, M.M., M.T. Portes, E. Michard, P. Rosas-Santiago, M.A. Lizzio, C.O. Nunes, C. Campos, D. Santa Cruz Damineli, J.C. Carvalho, P.T. Lima, O. Pantoja, and J.A. Feijó. (2018). CORNICHON sorting and regulation of GLR channels underlie pollen tube Ca homeostasis. Science 360: 533-536.